Reaction: UDP + beta-D-galactosyl-(1->3)--N-acetyl-beta-D-glucosaminyl-1,3-N-acetyl-alpha-D-galactosaminyl-R + H(+) = UDP-alpha-D-galactose + core 3
Mass and charge balanced.

The same reaction in each source database:
- MetaCyc: UDP-alpha-D-galactose + core 3 => beta-D-galactosyl-(1->3)--N-acetyl-beta-D-glucosaminyl-1,3-N-acetyl-alpha-D-galactosaminyl-R + UDP + H+

Names: N-acetyl-beta-D-glucosaminide beta-(1,3)-galactosyltransferase
EC numbers: 2.4.1.86 (N-acetyl-beta-D-glucosaminide beta-(1,3)-galactosyltransferase)
Source identifiers: MetaCyc RXN-18304
MetaNetX MNXR121581
